# quinone-reactive Ni/Fe-hydrogenase small subunit
KEGG ortholog K05927
Symbol: hydA
EC: 1.12.5.1

[Functional classification]
- KEGG Orthology (KO) > Not Included in Pathway or Brite > Unclassified: metabolism > Enzymes with EC numbers
- Enzymes > 1. Oxidoreductases > 1.12  Acting on hydrogen as donor > 1.12.5  With a quinone or similar compound as acceptor > 1.12.5.1  hydrogen:quinone oxidoreductase

[Cross-references]
- COG: COG1740
- GO: 0047067

[References]
- Dross F et al. The quinone-reactive Ni/Fe-hydrogenase of Wolinella succinogenes. Eur J Biochem 206:93-102 (1992) PMID:1587288
